50S ribosomal protein L15 (rplO, b3301, UniProt P02413)

Organism: Escherichia coli K-12 MG1655
General function: translation
Specific function: This protein binds the 5S rRNA. It is required for the late stages of subunit assembly, and is essential for 5S rRNA assembly onto the ribosome.

Gene Ontology:
Function: cytosolic large ribosomal subunit; rRNA binding; structural constituent of ribosome; translation